Relations of Homo sapiens RNY4P10 in Comparative Toxicogenomics Database, through Pathway Commons

RNY4P10 is affected by methylparaben [PMID 31745603].